MNXR115055: deoxycytidylate 5-hydroxymethyltransferase

Reaction: a tetrahydrofolate + 5-hydroxymethyl-dCMP = a 5,10-methylenetetrahydrofolate + dCMP + H2O
Not balanced or not checked.
EC numbers: 2.1.2.8 (deoxycytidylate 5-hydroxymethyltransferase)

The same reaction in each source database:
- MetaCyc 2.1.2.8-RXN: dCMP + H2O + a 5,10-methylenetetrahydrofolate => 2'-deoxy-5-hydroxymethylcytidine 5'-phosphate + a tetrahydrofolate
- ModelSEED rxn41931: H2O + dCMP + METHYLENE-THF-GLU-N = 5-Hydroxymethyldeoxycytidylate + THF-GLU-N
